EC 3.2.1.11: dextranase (BRENDA) (part 1 of 5)
Reaction: Dextran + H2O = dextran fragment 1 + dextran fragment 2
Class: Hydrolases > Glycosylases > Glycosidases, i.e. enzymes that hydrolyse O- and S-glycosyl compounds
Synonyms: More, dextran hydrolase, endodextranase, dextranase DL 2, DL 2, endo-dextranase, alpha-D-1,6-glucan-6-glucanohydrolase, Alpha-1,6-glucan-6-glucanohydrolase, dextranase I, rDex, Dex, Dex49A, extracellular dextranase, LSD1, 1,6-alpha-D-glucan-6-glucanohydrolase, dextranase II, dextranase, TLDex, alpha-dextranase, DXSR, Dex2, SmDex, AODex, Dex410, TPDex, dextransucrase, DexA, Fjoh_4430, Teth39_0264, alpha-1,6-D-glucan 6-glucanohydrolase, 6-alpha-D-glucan 6-glucanohydrolase, alpha-glucanase, alpha-1,6-D-glucan-6-glucanohydrolase, Dextranase Plus L

Arnold, W.A.; Nguyen, T.B.P.; Mann, L.C. Purification and characterization of a dextranase from Sporothrix schenckii (1998), Arch. Microbiol., 170, 91-98.
Organisms: Sporothrix schenckii, Sporothrix schenckii IP29
Protein: IP29-strain [Sporothrix schenckii, Sporothrix schenckii IP29]
Substrates and products: dextran + H2O -> oligosaccharides [Sporothrix schenckii, Sporothrix schenckii IP29]
Inhibitors (-): (UO2)2+ [Sporothrix schenckii]; Cu2+ [Sporothrix schenckii]; Hg2+ [Sporothrix schenckii]; Pb2+ [Sporothrix schenckii]; Zn2+ [Sporothrix schenckii]
KM: 0.067 mM for Dextran [Sporothrix schenckii]
Subunits: monomer [Sporothrix schenckii]
Molecular weight: 79000 Da (SDS-PAGE) [Sporothrix schenckii]
pH stability: 4.5-4.75 [Sporothrix schenckii]; 5 (18 min half-life at 55°C) [Sporothrix schenckii]

Shimizu, E.; Unno, T.; Ohba, M.; Okada, G. Purification and characterization of an isomaltotriose-producing endo-dextranase from a Fusarium sp. (1998), Biosci. Biotechnol. Biochem., 62, 117-122.
Organisms: Fusarium sp.
Substrates and products: dextran + H2O -> oligosaccharides (product: isomaltotriose)
Inhibitors (-): Ag+; Ba2+; Cu2+; Fe3+; Hg2+; NBS; Pb2+; Rose bengal
Specific activity: 123 µmol/min/mg
Molecular weight: 69000 Da (SDS-PAGE)
pH optimum: 6.5
pH range: 4.5-11.8 (4°C and 24 h)
Thermal stability: 35 °C (completely stable at temperatures below 45°C)

Abdel-Naby, M.A.; Ismail, A.M.S.; Abdel-Fattah, A.M.; Abdel-Fattah, A.F. Preparation and some properties of immobilized Penicillium funiculosum 258 dextranase (1999), Proc. Biochem., 34, 391-398.
Organisms: Talaromyces funiculosus, Talaromyces funiculosus 258
Protein: 258 [Talaromyces funiculosus, Talaromyces funiculosus 258]
Substrates and products: dextran + H2O -> oligosaccharides [Talaromyces funiculosus, Talaromyces funiculosus 258]
KM: 0.025 mM for Dextran (immobilized enzyme 0.029) [Talaromyces funiculosus]
Specific activity: 90 µmol/min/mg (3.5% dextran) [Talaromyces funiculosus]; 90 µmol/min/mg (immobilized enzyme 57 U/mg) [Talaromyces funiculosus]
Localisation: extracellular [Talaromyces funiculosus]
pH optimum: 5.5 (immobilized enzyme pH 6.0) [Talaromyces funiculosus]
Temperature optimum: 60 °C (immobilized enzyme 80°C) [Talaromyces funiculosus]
Application: medicine (partial hydrolysis of native dextran in the preparation of blood substitutes) [Talaromyces funiculosus]; synthesis (manufacture of dentifrices) [Talaromyces funiculosus]; synthesis (application in sugar cane mills) [Talaromyces funiculosus]

Wanda, S.Y.; Curtiss III, R. Purification and characterization of streptococcus sobrinus dextranase produced in recombinant Escherichia coli and sequence analysis of the dextranase gene (1994), J. Bacteriol., 176, 3839-3850.
Organisms: Streptococcus sobrinus, Streptococcus sobrinus UAB66
Substrates and products: glucan + H2O -> ? [Streptococcus sobrinus, Streptococcus sobrinus UAB66]
Specific activity: 78 µmol/min/mg (glucose) [Streptococcus sobrinus]
Localisation: extracellular [Streptococcus sobrinus]
Subunits: dimer (2 * 130000, SDS-PAGE) [Streptococcus sobrinus]
Molecular weight: 130000 Da (2 * 130000, SDS-PAGE) [Streptococcus sobrinus]; 143300 Da (DNA sequence analysis) [Streptococcus sobrinus]; 260000 Da (gel filtration) [Streptococcus sobrinus]
pH optimum: 5.3 [Streptococcus sobrinus]
Temperature optimum: 39 °C [Streptococcus sobrinus]
Cloning: expression in Escherichia coli [Streptococcus sobrinus]
Purification: expression in Escherichia coli [Streptococcus sobrinus]
Application: medicine (plays a role in dental caries) [Streptococcus sobrinus]

Igarashi, T.; Yakamoto, A.; Goto, N. Characterization of the dextranase purified from Streptococcus mutans Ingbritt (1992), Microbiol. Immunol., 36, 969-976.
Organisms: Streptococcus mutans Ingbritt
Protein: expression in Escherichia coli
Substrates and products: dextran + H2O -> oligosaccharides
Inhibitors (-): deoxycholic acid; Fe3+; Hg2+; SDS; Zn2+
Specific activity: 762 µmol/min/mg
Localisation: extracellular
Post-translational modification: proteolytic modification
Molecular weight: 78000 Da (SDS-PAGE)
pH optimum: 5.5
pH range: 4-8 (not active below or above)
Application: medicine

Igarashi, T.; Yakamoto, A.; Goto, N. Characterization of the dextranase gene (dex) of Streptococcus mutans and its recombinant product in an Escherichia coli host (1995), Microbiol. Immunol., 39, 387-391.
Organisms: Streptococcus mutans Ingbritt
Localisation: cytoplasm (recombinant enzyme)
Molecular weight: 78000 Da (SDS-PAGE)
Cloning: expression in Escherichia coli
Application: medicine

Das, D.K.; Dutta S.K. Purification, biochemical characterization and mode of action an extracellular endo-dextranase from the culture filtrate of Penicillium lilacinum (1996), Int. J. Biochem. Cell Biol., 28, 107-113.
Organisms: Purpureocillium lilacinum
Substrates and products: dextran + H2O -> oligosaccharides (product: isomaltotriose); dextran + H2O -> oligosaccharides (product: isomaltose, isomaltotetraose, glucose)
Inhibitors (-): Ag+; Ba2+; Cu+; Fe2+; Hg2+; KMnO4; Zn2+
KM: 0.06 microgram/ml, dextran
Specific activity: 3893 µmol/min/mg
Localisation: extracellular
Molecular weight: 26500 Da (SDS-PAGE and gel filtration)
Temperature range: 40-45 °C
pH stability: 4.8-9 (at 0-37°C for 24 h)
Application: medicine; synthesis

Wynter, C.V.A.; Galea, C.F.; Cox, L.M.; Dawson, M.W.; Patel, B.K.; Hamilton, S.; De Jersey, J.; Inkerman, P.A. Thermostable dextranases: screening, detection and preliminary characterization (1995), J. Appl. Bacteriol., 19, 203-212.
Organisms: Achaetomiella gracilis, Achaetomiella virescens, Achaetomiella virescens ATCC 32319, Purpureocillium lilacinum, thermophilic bacterium DP17, aerobic bacterium SRI 2125, aerobic bacterium SRI 2126, aerobic bacterium SRI 2128, aerobic bacterium SRI 2140, anaerobic thermophilic bacterium AB11A, Talaromyces funiculosus, Talaromyces funiculosus 258, Thermoanaerobacter sp., Thermoanaerobacter sp. Rt364, Thermochaetoides thermophila, Thermochaetoides thermophila ATCC 28076, Thermochaetoides thermophila ATCC 58195
Protein: commentary isolated from the hot environs of a raw sugar factory [aerobic bacterium SRI 2125, aerobic bacterium SRI 2126, aerobic bacterium SRI 2128, aerobic bacterium SRI 2140]; gram-negative, thermophilic, anaerobic, isolated from the non-volcanic low-temperature field, the Great Artesian Basin in Queensland [anaerobic thermophilic bacterium AB11A]; 258 [Talaromyces funiculosus, Talaromyces funiculosus 258]; isolated from an active volcanic zone high-temperature field at the biothermal springs at Rotoruna, New Zealand [Thermoanaerobacter sp., Thermoanaerobacter sp. Rt364]; var. coprophilum [Thermochaetoides thermophila, Thermochaetoides thermophila ATCC 28076, Thermochaetoides thermophila ATCC 58195]
Specific activity: 0.03 µmol/min/mg [aerobic bacterium SRI 2125]; 0.06 µmol/min/mg [aerobic bacterium SRI 2128]; 0.12 µmol/min/mg [anaerobic thermophilic bacterium AB11A]; 0.21 µmol/min/mg [thermophilic bacterium DP17]; 0.68 µmol/min/mg [Thermoanaerobacter sp.]; 15 µmol/min/mg [Thermochaetoides thermophila]; 35 µmol/min/mg [Thermochaetoides thermophila]; 1268 µmol/min/mg [Purpureocillium lilacinum]; 1571 µmol/min/mg [Achaetomiella virescens]; 1669 µmol/min/mg [Achaetomiella gracilis]; 1898 µmol/min/mg [Talaromyces funiculosus]; 2750 µmol/min/mg [Achaetomiella gracilis]
Localisation: extracellular [Talaromyces funiculosus, Purpureocillium lilacinum, Achaetomiella gracilis]
pH optimum: 5.5 [Talaromyces funiculosus, Achaetomiella gracilis]
pH range: 5-5.5 (strains AB11A and Rt364) [Achaetomiella gracilis]
Temperature optimum: 50 °C [aerobic bacterium SRI 2140]; 55 °C (strains SRI2085, SRI2120) [Achaetomiella gracilis]; 60 °C [Talaromyces funiculosus, aerobic bacterium SRI 2126]; 63 °C [aerobic bacterium SRI 2125]; 65 °C [thermophilic bacterium DP17, aerobic bacterium SRI 2128]; 70 °C [anaerobic thermophilic bacterium AB11A]; 85 °C [Thermoanaerobacter sp.]
Application: synthesis [Talaromyces funiculosus, Purpureocillium lilacinum]

Wellington, J.E.; Shaw, J.M.; Walker, G.J. Influence of growth rate on the relative activities of free and bound dextranase and dextranase inhibitor in continuous cultures of Streptococcus sobrinus (1994), Microbios, 79, 121-129.
Organisms: Streptococcus sobrinus, Streptococcus sobrinus UAB66
Inhibitors (-): dextranase inhibitor [Streptococcus sobrinus]; SDS [Streptococcus sobrinus]; Triton X-100 [Streptococcus sobrinus]
Specific activity: 0.005-0.085 µmol/min/mg (depends on the growth rate) [Streptococcus sobrinus]
Localisation: extracellular [Streptococcus sobrinus]
Molecular weight: 132000-223000 Da (SDS-PAGE) [Streptococcus sobrinus]
Application: medicine (plays a role in dental caries) [Streptococcus sobrinus]

Galvez-Mariscal, A.; Lopez-Munguia, A. Production and characterization of a dextranase from an isolated Paecilomyces lilacinus strain (1991), Appl. Microbiol. Biotechnol., 36, 327-331.
Organisms: Purpureocillium lilacinum, Purpureocillium lilacinum 6R
Substrates and products: dextran + H2O -> oligosaccharides [Purpureocillium lilacinum, Purpureocillium lilacinum 6R]
KM: 0.26 g/l, dextran [Purpureocillium lilacinum]
Specific activity: 0.4-40 µmol/min/mg (units of dextran per ml, value depends on the medium) [Purpureocillium lilacinum]
Localisation: extracellular [Purpureocillium lilacinum]
pH optimum: 5.4 [Purpureocillium lilacinum]
Temperature optimum: 65 °C [Purpureocillium lilacinum]
pH stability: 5.5-7.5 (at 4°C for several months) [Purpureocillium lilacinum]
Thermal stability: 60 °C [Purpureocillium lilacinum]
Application: synthesis (manufacture of dentifrices) [Purpureocillium lilacinum]; synthesis (application in sugar cane mills) [Purpureocillium lilacinum]

Simonson, L.G.; Liberta, A.E.; Richardson, A. Characterization of an extracellular dextranase from Fusarium moniliforme (1975), Appl. Microbiol., 30, 855-861.
Organisms: Fusarium verticillioides
Substrates and products: dextran + H2O -> oligosaccharides
KM: 0.00011 mM for Dextran
Specific activity: 37 µmol/min/mg
Localisation: extracellular
Molecular weight: 39000 Da (gel filtration)
pH optimum: 5.5
pH range: 2.8-6.5
Temperature optimum: 55 °C
Application: medicine (plays a role in dental caries)

Staat, R.H.; Schachtele, C.F. Characterization of a dextranase produced by an oral strain of Actinomyces israelii (1975), Infect. Immun., 12, 556-563.
Organisms: Actinomyces israelii
Substrates and products: dextran + H2O -> oligosaccharides
Inhibitors (-): Ag+; Hg2+; SDS
Localisation: extracellular
Molecular weight: 71000 Da (ultracentrifugal analysis)
pH optimum: 6.3
pH range: 5.6-7
pH stability: 5.6-7
Application: medicine (plays a role in dental caries)

Hiraoka, N.; Tsuji, H.; Fukumoto, J.; Yamamoto, T.; Tsuru, D. Studies on mold dextranases (1973), Int. J. Pept. Protein Res., 5, 161-169.
Organisms: Ascospirella lutea, Ascospirella lutea ATCC 9644, Aspergillus carneus
Protein: ATCC9644 [Ascospirella lutea, Ascospirella lutea ATCC 9644]
Substrates and products: dextran + H2O -> oligosaccharides (product: isomaltotriose) [Aspergillus carneus, Ascospirella lutea, Ascospirella lutea ATCC 9644]; dextran + H2O -> oligosaccharides (product: isomaltose, isomaltotetraose, glucose) [Aspergillus carneus, Ascospirella lutea, Ascospirella lutea ATCC 9644]; dextran T-2000 + H2O -> ? [Aspergillus carneus, Ascospirella lutea]; isomaltoheptaose + H2O -> ? [Aspergillus carneus, Ascospirella lutea]; isomaltohexaose + H2O -> ? [Aspergillus carneus, Ascospirella lutea]; isomaltopentaose + H2O -> ? [Aspergillus carneus, Ascospirella lutea, Ascospirella lutea ATCC 9644]; isomaltotetraose + H2O -> ? [Aspergillus carneus, Ascospirella lutea, Ascospirella lutea ATCC 9644]; isomaltotriose + H2O -> ? [Aspergillus carneus, Ascospirella lutea, Ascospirella lutea ATCC 9644]
KM: 0.0003 mM for Dextran T-2000 [Aspergillus carneus]; 0.0004 mM for Dextran T-2000 [Ascospirella lutea]; 1.3 mM for isomaltoheptaose [Aspergillus carneus]; 1.9 mM for isomaltohexaose [Aspergillus carneus]; 2.1 mM for isomaltoheptaose [Ascospirella lutea]; 2.3 mM for isomaltohexaose [Ascospirella lutea]; 2.6 mM for isomaltopentaose [Ascospirella lutea]; 4 mM for isomaltotetraose [Ascospirella lutea]; 4.1 mM for isomaltopentaose [Aspergillus carneus]; 6.5 mM for isomaltotetraose [Aspergillus carneus]; 25 mM for isomaltotriose [Aspergillus carneus]; 31 mM for isomaltotriose [Ascospirella lutea]
Molecular weight: 46000 Da (ultracentrifugal analysis) [Aspergillus carneus]; 71000 Da (ultracentrifugal analysis) [Aspergillus carneus]

Sugiura, M.; Ito, A.; Ogiso, T.; Kato, K.; Asano, H. Studies on dextranase; purification of dextranase from Penicillium funiculosum and its enzymatic properties (1973), Biochim. Biophys. Acta, 309, 357-362.
Organisms: Talaromyces funiculosus, Talaromyces funiculosus 258
Protein: 258 [Talaromyces funiculosus, Talaromyces funiculosus 258]
Substrates and products: dextran + H2O -> oligosaccharides [Talaromyces funiculosus, Talaromyces funiculosus 258]
Activators (+): Co2+ [Talaromyces funiculosus]; Cu2+ [Talaromyces funiculosus]; Mn2+ [Talaromyces funiculosus]
Inhibitors (-): Ag+ [Talaromyces funiculosus]; EDTA [Talaromyces funiculosus]; Hg2+ [Talaromyces funiculosus]; Iodine [Talaromyces funiculosus]; iodoacetic acid [Talaromyces funiculosus]; NBS [Talaromyces funiculosus]
Specific activity: 43 µmol/min/mg (units/A units) [Talaromyces funiculosus]
Localisation: extracellular [Talaromyces funiculosus]
Molecular weight: 44000 Da (gel filtration) [Talaromyces funiculosus]
pH optimum: 6 [Talaromyces funiculosus]
pH range: 5-7.5 (at 37°C for 60 min) [Talaromyces funiculosus]
pH stability: 5-7.5 (at 37°C for 60 min) [Talaromyces funiculosus]

Hiraoka, N.; Fukumoto, J.; Tsuru, D. Studies on mold dextranases: III. Purification and some enzymatic properties of Aspergillus carneus dextranase (1972), J. Biochem., 71, 57-64.
Organisms: Aspergillus carneus
Inhibitors (-): Ag+; Cu2+; Fe3+; Hg2+
Specific activity: 2500 µmol/min/mg (dextranase II); 2560 µmol/min/mg (dextranase I)
Molecular weight: 71000 Da (ultracentrifugal analysis)
pH range: 5-5.5 (10 min reaction)
Temperature optimum: 60 °C
pH stability: 4.9-9 (at 30°C for 24 min)
Thermal stability: 50 °C (50°C and below)

Fukumoto, J.; Tsuji, H. Tsuru, D.: Studies on mold dextranases: I. Penicillium luteum dextranase: Its production and some enzymatic properties (1971), J. Biochem., 69, 1113-1121.
Organisms: Ascospirella lutea, Ascospirella lutea ATCC 9644
Protein: ATCC9644 [Ascospirella lutea, Ascospirella lutea ATCC 9644]
Substrates and products: dextran + H2O -> oligosaccharides [Ascospirella lutea, Ascospirella lutea ATCC 9644]; isomaltodextrin + H2O -> ? [Ascospirella lutea, Ascospirella lutea ATCC 9644]
Inhibitors (-): Fe3+ [Ascospirella lutea]; Hg2+ [Ascospirella lutea]; Pb2+ [Ascospirella lutea]
Specific activity: 493 µmol/min/mg (units/OD) [Ascospirella lutea]
Localisation: extracellular [Ascospirella lutea]
pH range: 4-6 [Ascospirella lutea]
pH stability: 3.5-7 (at 30°C for 24 min) [Ascospirella lutea]
Thermal stability: 50 °C (50°C and below) [Ascospirella lutea]

Janson, J.C.; Porath, J. A bacterial dextranase (1966), Methods Enzymol., 8, 615-621.
Organisms: Cytophaga sp.
Substrates and products: dextran + H2O -> oligosaccharides (product: isomaltose, isomaltotetraose, glucose)
Specific activity: 12.7 µmol/min/mg (isomaltose)
Molecular weight: 60000 Da (sedimentation equilibrium experiments)
pH optimum: 6
pH range: 5-6.5
Temperature optimum: 50 °C
Storage: 4°C, buffer, pH 5-10, several months

Fischer, E.H.; Stein, E.A. Cleavage of O- and S-glycosidic bonds (Survey) (1960), The Enzymes, 2nd Ed. (Boyer, P. D. , Lardy, H. , Myrbäck, K. , eds. ), 4, 301-312.
Organisms: Cellvibrio fulva, Lactobacillus bifidus
Localisation: intracellular [Lactobacillus bifidus, Cellvibrio fulva]
pH optimum: 5.3 [Cellvibrio fulva]
pH range: 5-6.5 [Lactobacillus bifidus]

Heyn, A.N.J. Molecular basis of auxin-regulated extension growth and role of dextranase (1981), Proc. Natl. Acad. Sci. USA, 78, 6608-6612.
Organisms: Avena sativa
Substrates and products: arabinan + H2O -> ?; dextran + H2O -> oligosaccharides (product: isomaltotriose); dextran + H2O -> oligosaccharides (product: isomaltose, isomaltotetraose, glucose)
pH range: 4-5

Heyn, A.N.J. Dextranase activity and auxin-induced cell elongation in Coleoptiles of Avena (1970), Biochem. Biophys. Res. Commun., 38, 831-837.
Organisms: Avena sativa
Substrates and products: dextran + H2O -> oligosaccharides (product: isomaltose, isomaltotetraose, glucose)
Activators (+): auxin

Koenig, D.; Day, D. The purification and characterization of a dextranase from Lipomyces starkeyi (1989), Eur. J. Biochem., 183, 161-167.
Organisms: Lipomyces starkeyi
Protein: ATCC 29825
Substrates and products: dextran + H2O -> oligosaccharides (product: isomaltose, isomaltotetraose, glucose)
Inhibitors (-): Ba2+; Ca2+; Cd2+; Co2+; Cu2+; Fe2+; guanidine/HCl; Hg2+; Mg2+; Mn2+; Ni2+; SDS; Sodium m-periodate; Urea; Zn2+
Specific activity: 1385 µmol/min/mg
Molecular weight: 68000 Da (gel filtration)
Temperature optimum: 50 °C
pH stability: 2.5-7 (below 40°C); 5
Thermal stability: 30-40 °C

Shukla, G.L.; Madhu; Prabhu, K.A. Study of some parameters for the production of dextranase by Penicillium aculeatum (1989), Enzyme Microb. Technol., 11, 533-536.
Organisms: Talaromyces aculeatus, Talaromyces purpureogenus, Talaromyces funiculosus, Talaromyces funiculosus 258
Protein: 258 [Talaromyces funiculosus, Talaromyces funiculosus 258]
Substrates and products: dextran + H2O -> oligosaccharides [Talaromyces funiculosus, Talaromyces aculeatus, Talaromyces funiculosus 258]
Specific activity: 218 µmol/min/mg (Tsuchiya medium) [Talaromyces purpureogenus]; 238 µmol/min/mg (Fukumota medium) [Talaromyces funiculosus]; 292 µmol/min/mg (Fukumota medium) [Talaromyces aculeatus]
Localisation: extracellular [Talaromyces funiculosus, Talaromyces aculeatus]
Application: synthesis (application in sugar cane mills) [Talaromyces funiculosus, Talaromyces aculeatus]

Barett, J.F.; Barett, T.A.; Curtiss III, R. Purification and partial characterization of the multicomponent dextranase complex of Streptococcus sobrinus and cloning of the dextranase gene (1987), Infect. Immun., 55, 792-802.
Organisms: Streptococcus sobrinus, Streptococcus sobrinus UAB66
Substrates and products: dextran T-2000 + H2O -> ? [Streptococcus sobrinus, Streptococcus sobrinus UAB66]; glucan + H2O -> ? [Streptococcus sobrinus, Streptococcus sobrinus UAB66]
KM: 1.1 mM for Dextran T-2000 (175000-molecular-weight dextranase) [Streptococcus sobrinus]; 1.25 mM for Dextran T-2000 (160000-molecular-weight dextranase) [Streptococcus sobrinus]
Specific activity: 10580 µmol/min/mg (160000-molecular-weight dextranase) [Streptococcus sobrinus]; 14500 µmol/min/mg (175000-molecular-weight dextranase) [Streptococcus sobrinus]
Subunits: multimer [Streptococcus sobrinus]
Molecular weight: 160000 Da (SDS-PAGE and gel filtration) [Streptococcus sobrinus]; 175000 Da (SDS-PAGE and gel filtration) [Streptococcus sobrinus]
pH optimum: 5.2 (160000-molecular-weight dextranase) [Streptococcus sobrinus]; 5.4 (175000-molecular-weight dextranase) [Streptococcus sobrinus]
Temperature optimum: 36 °C [Streptococcus sobrinus]
Cloning: expression in Escherichia coli [Streptococcus sobrinus]
Application: medicine (plays a role in dental caries) [Streptococcus sobrinus]

Kobayashi, M.; Utsugi, H.; Matsuda, K. Fluorospectral intensity of high-molecular-weight dextrans: application to the enzyme reactions (1987), Agric. Biol. Chem., 51, 2073-2079.
Organisms: Achaetomiella gracilis
Substrates and products: dextran + H2O -> oligosaccharides
Localisation: intracellular

Lee, J.M.; Fox, P.F. Purification and characterization of Paecilomyces lilacinus dextranase (1985), Enzyme Microb. Technol., 7, 573-577.
Organisms: Purpureocillium lilacinum
Protein: strain ATCC 10114
Substrates and products: dextran + H2O -> oligosaccharides
Specific activity: 18.2 µmol/min/mg (dextranase II, U/ml); 34.6 µmol/min/mg (dextranase I, U/ml)
pH optimum: 4.5
Temperature optimum: 55 °C
Temperature range: 45-50 °C
Application: medicine (plays a role in dental caries); medicine (partial hydrolysis of native dextran in the preparation of blood substitutes); synthesis (manufacture of dentifrices); synthesis (application in sugar cane mills)

Madhu; Prabhu, K.A. Immobilization of dextranase on bentonite (1985), Enzyme Microb. Technol., 7, 279-282.
Organisms: Talaromyces aculeatus
Inhibitors (-): 4-chloromercuribenzoate (immobilized enzyme); Cu2+; mercaptoethanol (immobilized enzyme); Pb2+; potassium ferricyanide (immobilized enzyme); Sodium ascorbate (immobilized enzyme); Sodium azide (immobilized enzyme)
KM: 0.0555 mM for Dextran (soluble enzyme); 0.0714 mM for Dextran (immobilized enzyme)
Specific activity: 1000 µmol/min/mg
pH optimum: 5.6 (immobilized enzyme)
pH range: 3-5.8
Temperature optimum: 50 °C
Thermal stability: 45 °C (20 min); 45 °C (immobilized enzyme); 50 °C (1 hr); 50 °C (soluble enzyme)
Stability: matrix-bound stable when stored as acetone-dried powder or as a suspension in acetate buffer for about 3 weeks at 4°C
Application: synthesis (application in sugar cane mills)

Madhu; Prabhu, K.A. Studies on dextranase from Penicillium aculeatum (1984), Enzyme Microb. Technol., 6, 217-220.
Organisms: Talaromyces aculeatus
Substrates and products: dextran + H2O -> oligosaccharides (product: isomaltose, isomaltotetraose, glucose)
Inhibitors (-): 4-chloromercuribenzoate; Ag+; Ba2+; Ca2+; Co2+; Cu2+; Fe2+; Fe3+; Ferrous ammonium sulphate; Hg2+; Lead acetate; Mg2+; Mn2+; Ni2+; Sr(OH)2; Zn2+
Specific activity: 1500 µmol/min/mg
Localisation: extracellular
pH range: 5-6
Temperature range: 50-60 °C
Storage: 4°C

Kobayashi, M.; Takagi, S.; Shiota, M.; Mitsuishi, Y.; Matsuda, K. An isomaltotriose-producing dextranase from Flavobacterium sp. M-73: Purification and properties (1983), Agric. Biol. Chem., 47, 2585-2593.
Organisms: Flavobacterium sp. M-73
Protein: dextranase II
Substrates and products: dextran + H2O -> oligosaccharides (product: isomaltotriose); dextran + H2O -> oligosaccharides (product: isomaltose, isomaltotetraose, glucose)
Activators (+): Ca2+; Mg2+; Mn2+
Inhibitors (-): 4-chloromercuribenzoate; Co2+; Cu2+; EDTA; Fe3+; Hg2+; Zn2+
Specific activity: 36.5 µmol/min/mg
Subunits: monomer
Molecular weight: 14000 Da (electrophoretic analysis)
pH optimum: 7
pH stability: 6.5-12 (at 4°C for 24 h)
Thermal stability: 35 °C; 35 °C (and below for 10 min)

Webb, E.; Spencer-Martins, I. Extracellular endodextranase from the yeast Lipomyces starkeyi (1983), Can. J. Microbiol., 29, 1092-1095.
Organisms: Lipomyces starkeyi, Lipomyces starkeyi IGC 4047
Protein: IGC 4047 [Lipomyces starkeyi, Lipomyces starkeyi IGC 4047]
Substrates and products: dextran + H2O -> oligosaccharides (product: isomaltotriose) [Lipomyces starkeyi, Lipomyces starkeyi IGC 4047]; dextran + H2O -> oligosaccharides (product: isomaltose, isomaltotetraose, glucose) [Lipomyces starkeyi, Lipomyces starkeyi IGC 4047]
KM: 0.003-0.456 mM for Dextran (depends on the kind of dextran) [Lipomyces starkeyi]
Localisation: extracellular [Lipomyces starkeyi]
Molecular weight: 23000 Da (gel filtration) [Lipomyces starkeyi]
Temperature optimum: 50 °C [Lipomyces starkeyi]
pH stability: 3.5-7.5 [Lipomyces starkeyi]; 5 [Lipomyces starkeyi]

Hattori, A.; Ishibashi, K.; Minato, S. The purification and characterization of the dextranase of Chaetomium gracile (1981), Agric. Biol. Chem., 45, 2409-2416.
Organisms: Achaetomiella gracilis
Substrates and products: dextran + H2O -> oligosaccharides (product: isomaltotriose); dextran + H2O -> oligosaccharides (product: isomaltose, isomaltotetraose, glucose)
Inhibitors (-): 4-chloromercuribenzoate (CD-I only); Cu2+; Fe3+; Hg2+; SDS
Specific activity: 1920 µmol/min/mg (CD-II); 1960 µmol/min/mg (CD-I)
Molecular weight: 71000 Da (CD-II); 77000 Da (CD-I)
pH stability: 5.5-11
Thermal stability: 55 °C (55°C and below)
Crystal structure: CD-I

Manners, D.J.; Rowe, K.L. The specificity of barley limit dextranase (1968), Biochem. J., 110(3), 35p.
Organisms: Hordeum vulgare
Substrates and products: dextran + H2O -> oligosaccharides (product: maltose, maltotriose and other maltosaccharides); dextrin + H2O -> ?

Beldarrain, A.; Acosta, N.; Betancourt, L.; Gonzalez, L.J.; Pons, T. Enzymic, spectroscopic and calorimetric studies of a recombinant dextranase expressed in Pichia pastoris (2003), Biotechnol. Appl. Biochem., 38, 211-221.
Organisms: Talaromyces minioluteus
Natural substrates and products: dextran + H2O -> fragments of dextran
Specific activity: 950-1000 µmol/min/mg (recombinant dextranase)
Post-translational modification: glycoprotein (10-12% of dextranase mass corresponds to carbohydrate in the form of N-linked oligosaccharide chains); rDEX has 2 disulphide bridges
Subunits: monomer (1 * 66000)
Molecular weight: 66000 Da (1 * 66000)
pH optimum: 4.5-5
pH range: 3-6 (approx. 50% of maximal activity at pH 6.3, complete loss of activity above pH 7.5)
Thermal stability: 50 °C (50% loss of activity after 7.6 h); 60 °C (thermal denaturation)
Crystal structure: crystallization of selenomethionyl-rDEX
Names used: rDex (recombinant dextranase)

Betancourt, L.H.; Garcia, R.; Gonzalez, J.; Montesino, R.; Quintero, O.; Takao, T.; Shimonishi, Y.; Cremata, J.A. Dextranase (alpha-1,6 glucan-6-glucanohydrolase) from Penicillium minioluteum expressed in Pichia pastoris: two host cells with minor differences in N-glycosylation (2001), FEMS Yeast Res., 1, 151-160.
Organisms: Talaromyces minioluteus
Natural substrates and products: dextran + H2O -> fragments of dextran
Post-translational modification: glycoprotein (3 potential N-glycosylation sites, differences in glycosylation profiles between native and recombinant dextranase)
Cloning: expression in Pichia pastoris
Purification: recombinant and native dextranase

Khalikova, E.; Susi, P.; Usanov, N.; Korpela, T. Purification and properties of extracellular dextranase from a Bacillus sp (2003), J. Chromatogr. B, 796, 315-326.
Organisms: Paenibacillus illinoisensis
Protein: isoenzyme 1; isoenzyme 2; isoenzyme 3
Natural substrates and products: dextran + H2O -> fragments of dextran
Specific activity: release of 78.5 mg of Remazol Blue R-250 dye/min at 50°C
Localisation: extracellular
Subunits: x * 110000, SDS-PAGE, isoenzyme 1; x * 76000, SDS-PAGE, isoenzyme 3; x * 89000, SDS-PAGE, isoenzyme 2
Molecular weight: 76000 Da (x * 76000, SDS-PAGE, isoenzyme 3); 89000 Da (x * 89000, SDS-PAGE, isoenzyme 2); 110000 Da (x * 110000, SDS-PAGE, isoenzyme 1)
pH optimum: 6.5-7.8
pH range: 5-9 (approx. 50% of maximal activity at pH 5.2 and pH 8.0)
Temperature optimum: 50 °C
Temperature range: 30-60 °C (approx. 35% of maximal activity at 30°C, approx. 10% of maximal activity at 60°C)
pI: 4 (isoelectric focusing, isoenzyme 1); 4.2 (isoelectric focusing, isoenzyme 2); 5 (isoelectric focusing, isoenzyme 3)
Thermal stability: 50 °C (no loss of activity after 60 min); 60 °C (approx. 50% loss of activity)
Purification: ammonium sulfate, 20% polyethylene glycol 6000, interphase adsorption, DEAE-Sepharose
Names used: extracellular dextranase

Morisaki, H.; Igarashi, T.; Yamamoto, A.; Goto, N. Analysis of a dextran-binding domain of the dextranase of Streptococcus mutans (2002), Lett. Appl. Microbiol., 35, 223-227.
Organisms: Streptococcus mutans
Natural substrates and products: dextran + H2O -> fragments of dextran
Variants: loss of activity in N-terminal deletion mutants
Cloning: expression in Escherichia coli
Names used: Dex

Igarashi, T.; Morisaki, H.; Goto, N. Molecular characterization of dextranase from Streptococcus rattus (2004), Microbiol. Immunol., 48, 155-162.
Organisms: Streptococcus ratti, Streptococcus ratti ATCC 19645
Protein: strain ATCC19645 [Streptococcus ratti, Streptococcus ratti ATCC 19645]
Natural substrates and products: dextran + H2O -> fragments of dextran [Streptococcus ratti, Streptococcus ratti ATCC 19645]
Subunits: x * 135000, SDS-PAGE [Streptococcus ratti]; x * 97596, deduced from nucleotide sequence [Streptococcus ratti]
Molecular weight: 97596 Da (x * 97596, deduced from nucleotide sequence) [Streptococcus ratti]; 135000 Da (x * 135000, SDS-PAGE) [Streptococcus ratti]
pH optimum: 5 [Streptococcus ratti]
pH range: 3.5-7 (less than 50% activity below pH 3.8 and above pH 6.2) [Streptococcus ratti]
Temperature optimum: 40 °C [Streptococcus ratti]
Temperature range: 25-45 °C (approx. 50% of maximal activity at 30°C, dramatic decrease in activity above 45°C) [Streptococcus ratti]
Cloning: expression in Escherichia coli [Streptococcus ratti]
Purification: recombinant dextranse [Streptococcus ratti]

Igarashi, T.; Morisaki, H.; Yamamoto, A.; Goto, N. An essential amino acid residue for catalytic activity of the dextranase of Streptococcus mutans (2002), Oral Microbiol. Immunol., 17, 193-196.
Organisms: Streptococcus mutans
Natural substrates and products: glucan + H2O -> fragments of glucan
Variants: D380N (similar activity as wild-type); D385E (no activity); D385N (no activity); D385T (no activity); D385V (no activity); D389N (similar activity as wild-type)
Subunits: x * 94500, deduced from nucleotide sequence
Molecular weight: 94500 Da (x * 94500, deduced from nucleotide sequence)
Cloning: expression in Escherichia coli
Purification: recombinant dextranase
Names used: Dex

Larsson, A.M.; Andersson, R.; Stahlberg, J.; Kenne, L.; Jones, T.A. Dextranase from Penicillium minioluteum: reaction course, crystal structure, and product complex (2003), Structure, 11, 1111-1121.
Organisms: Talaromyces minioluteus
Protein: DEX (P48845)
Natural substrates and products: dextran + H2O -> fragments of dextran
Post-translational modification: glycoprotein (glycosylation sites at N5, N537 and N540)
Variants: N5A/N537A/N540A (glycosylation-free mutant of Dex49A)
Subunits: x * 67000, SDS-PAGE
Molecular weight: 67000 Da (x * 67000, SDS-PAGE)
pH optimum: 5
pI: 4.2
Crystal structure: crystal structure of apo-Dex49A and Dex49A complexed with product at 1.8 A and 1.65 A, respectively
Cloning: expression in Pichia pastoris
Purification: recombinant Dex49A
Names used: Dex49A